Organism: Homo sapiens

Complexes listed under this subunit:
1. BCOR, [this subunit] [PDB; PDB:4hpl]
2. BCORL1 x2, [this subunit] x2 [PDB; PDB:4hpm]

Subunit: PCGF1